aspergillic acid biosynthesis nonribosomal peptide synthetase
KEGG ortholog K23631
Symbol: ASAC
EC: 6.3.2.-

Functional classification
- KEGG Orthology (KO) > Not Included in Pathway or Brite > Unclassified: metabolism > Enzymes with EC numbers

Cross-references
- COG: COG1020 COG3320

References
- Lebar MD et al. Identification and functional analysis of the aspergillic acid gene cluster in Aspergillus flavus. Fungal Genet Biol 116:14-23 (2018) PMID:29674152
